Drug: Argatroban (USP)
KEGG drug D00181
Also called: Argatroban hydrate (JP19); Novastan (TN)

## Properties
* Formula: C23H36N6O5S. H2O
* Exact mass: 526.2574
* Mol weight: 526.65

## Efficacy
* Anticoagulant, Thrombin inhibitor

## Targets
* F2a

## Pathways of the targets
* Complement and coagulation cascades (hsa04610)
* Platelet activation (hsa04611)

## Networks
* Coagulation cascade (nt06514)

## Metabolism
* Enzyme: CYP3A4

## Class
* Blood modifier agent
* DG01950  Antithrombotic agent
* DG01511  Thrombin inhibitor
* Metabolizing enzyme substrate
* DG01633  CYP3A/CYP3A4 substrate
* DG02913  CYP3A4 substrate

## Classification
* Anatomical Therapeutic Chemical (ATC) classification > B BLOOD AND BLOOD FORMING ORGANS > B01 ANTITHROMBOTIC AGENTS > B01A ANTITHROMBOTIC AGENTS > B01AE Direct thrombin inhibitors > B01AE03 Argatroban
* Therapeutic category of drugs in Japan > 2  Agents affecting individual organs > 21  Cardiovascular agents > 219  Miscellaneous > 2190  Miscellaneous
* Drug groups > Blood modifier agent > DG01950  Antithrombotic agent > DG01511  Thrombin inhibitor > DG00163  Argatroban
* Drug groups > Metabolizing enzyme substrate > DG01633  CYP3A/CYP3A4 substrate > DG02913  CYP3A4 substrate > DG00163  Argatroban
* Target-based classification of drugs > Peptidases and inhibitors > Serine peptidases > Chymotrypsin family > F2a
* Drugs listed in the Japanese Pharmacopoeia > Chemicals
* New drug approvals in the USA [br08319.html] > New molecular entities and new therapeutic biological products
* New drug approvals in the USA, Europe and Japan [br08328.html] > Approval dates by FDA, EMA and PMDA
* Drug metabolizing enzymes and transporters [br08309.html] > Drug metabolizing enzymes

## Comment
* Direct thrombin inhibitor
* Therapeutic category: 2190
* ATC code: B01AE03
* Chemical structure group: DG00163
* Product (DG00163): D00181<JP/US>

## Cross-references
* CAS: 141396-28-3
* PubChem: 7847249
* LigandBox: D00181
